Target: RTKN2
Organism: Homo sapiens
Identifier: Q8IZC4
Protein name: Rhotekin-2

Regulation collected from pathway and interaction resources:
- AR (Androgen receptor) regulates transcription of RTKN2 [HTRIdb; PMID 20610535]
- E2F4 (Transcription factor E2F4) regulates transcription of RTKN2 [HTRIdb, PAZAR, ReMap, DoRothEA confidence B; PMID 17531812]
- FOXP3 (Forkhead box protein P3) regulates transcription of RTKN2 [HTRIdb; PMID 20554955]
- hsa-miR-1246 targets the mRNA of RTKN2 [ncRDeathDB; PMID 24880483]
- Binding partners, no direction known: PACSIN1 [SPIKE; PMID 20936779]

Intercellular roles and location: intracellular